Pathway figure: FKBP51 associates with amino acids and polyamine biosynthesis pathways
Paper: Mediobasal hypothalamic FKBP51 acts as a molecular switch linking autophagy to whole-body metabolism. Alexander S. Häusl, et al. Sci Adv. 2022 Mar;8(10):eabi4797. PMC8906734, F1
Text mining of the figure suggests these Homo sapiens genes: TFEB, MT-TA, RHEB, TSC2
Text mining of the figure suggests these Mus musculus genes: fc, Tfeb, mt-Ta, Rheb, Tsc2

Caption: (A) Analysis and regulation of significantly altered pathways of FKBP51 KO and WT cells. The f(x) axis shows the (median) log2 fold change (FC) of all significantly altered metabolites of the indicated pathway, and the false discovery rate (FDR) (equals the −log10–adjusted P value) is shown on the x axis. The size of the circles represents the amount of significantly changed metabolites in comparison to all metabolites of a particular pathway. tRNA, transfer RNA. (B) FKBP51 deletion increases metabolites of the polyamine pathway, the AMP/ATP ratio, and enhances levels of amino acids associated with mTOR signaling. Data in (B) are shown as means + SEM and were analyzed by a two-way analysis of variance (ANOVA) and a subsequent Bonferroni multiple comparison analysis. ala, alanine; AMPK, AMP-activated protein kinase; arg, arginine; asp, asparagine; bio., biosynthesis; CoA, coenzyme A; cys, cysteine; dcSAM, decarboxylated S-adenosylmethione; gln, glutamine; glu, glutamic acid; gly, glycine; GSH, glutathione (reduced); his, histidine; ile, isoleucine; leu, leucine; LKB1, liver kinase B1; met, methionine; met., metabolism; MTA, 5′-methylthioadenosine; mTORC1, mechanistic target of rapamycin complex 1; NAput, N-acetylputrescine; NAspd, N-acetylspermidine; NAspm, N- acetylspermine; orn, ornithine pro, proline; phe, phenylalanine; put, putrescine; SAM, S- adenosylmethionine; ser, serine; spd, spermidine; spm, spermine; TFEB, transcription factor EB; TSC2, tuberous sclerosis complex 2; thr, threonine; trp, tryptophan; tyr, tyrosine; val, valine. *P < 0.05, **P < 0.01.
